Thromboxane B2 (cpd03552) in ModelSEED biochemistry

formula C20H33O6, charge -1, mass 369.0; SMILES CCCCC[C@H](O)/C=C/[C@H]1O[C@H](O)C[C@H](O)[C@@H]1C/C=C\CCCC(=O)[O-]; InChIKey XNRNNGPBEPRNAR-VTCRGFIFSA-M

Synonyms: TXB2

KEGG C05963

Formed in:
- H2O + Thromboxane A2 <=> Thromboxane B2 (rxn02734)
Consumed in:
- Thromboxane B2 + A <=> 11-Dehydro-thromboxane B2 + AH2 (rxn06842)